Category: Epilepsy, Tonic-Clonic, Symptomatic
Organism: Homo sapiens
Source: DisGeNet, disease

Members (10):
1. BCHE, BDNF, CYP2D6, FGF2, HBEGF, NES, NGF, NTF3, OXT, POMC